SIPA1L1 (Homo sapiens): relations recorded in Comparative Toxicogenomics Database
Gene-to-gene relations here were derived automatically, often by joining two papers through a shared chemical. They need not mean that one gene acts on the other.

SIPA1L1 has its expression controlled by NOG [PMID 27188386]; PPARA [PMID 19710929]; TGFB1 [PMID 30165855].
SIPA1L1 has its state changed by AQP7 [PMID 11972053, 32406909]; AQP9 [PMID 11972053, 19341753, 32406909]; AS3MT [PMID 28537708, 32406909]; CTSL [PMID 23968587, 32406909]; GSTO1 [PMID 16930657, 32406909]; PNP [PMID 12928150, 19248796, 32406909]; SLCO1B1 [PMID 16479312, 32406909].
SIPA1L1 is affected by (-)-epigallocatechin 3-gallate [PMID 22079256]; 17beta-estradiol [PMID 30165855]; Delta(9)-tetrahydrocannabinol [PMID 29691375]; FR900359 [PMID 37730182]; acrolein [PMID 32699268]; aflatoxin B1 [PMID 27153756]; all-trans-retinoic acid [PMID 33167477]; alpha-pinene [PMID 32699268]; aristolochic acid A [PMID 33212167]; arsenite(3-) [PMID 32406909]; atrazine [PMID 22378314]; benzo[a]pyrene [PMID 19770486, 20106945, 21632981, 21715664, 26001963, 30157460]; benzo[a]pyrene diol epoxide I [PMID 26238291]; bisphenol A [PMID 25047013, 26063408, 31601247, 32387340]; caffeine [PMID 35688186]; cisplatin [PMID 19561079, 27392435]; cyclosporin A [PMID 25562108]; dicrotophos [PMID 28302478]; disodium selenite [PMID 18175754]; diuron [PMID 35967413]; dorsomorphin [PMID 27188386]; entinostat [PMID 26272509, 27188386]; hydralazine [PMID 17183730]; nickel atom [PMID 24768652]; ozone [PMID 32699268, 35430440].
SIPA1L1 is affected by pirinixic acid [PMID 19710929]; potassium chromate [PMID 22079256]; progesterone [PMID 18037150]; quercetin [PMID 35688186]; sodium arsenite [PMID 29319823]; sulforaphane [PMID 26833863]; tert-butyl hydroperoxide [PMID 15336504]; urethane [PMID 28818685]; valproic acid [PMID 17183730, 23179753, 24935251, 26272509, 27188386]; volatile organic compound [PMID 32699268].
SIPA1L1 is in a complex with G3BP1.